iAM_Pv461: Glycerophospholipid metabolism
Organism: Plasmodium vivax Sal-1
10 reactions and 7 genes.
The model file names no subsystems; reactions are grouped by the subsystem or pathway that their identifiers have in BiGG, VMH, KEGG or MetaCyc, so a group may be only a fragment of its pathway.

- Dihydroxyacetone phosphate + H+ + NADH ⇌ Glycerol 3-phosphate + NAD+ in the cytosol. Glycerol 3 phosphate dehydrogenase  NAD (EC 1.1.1.8, 1.1.1.94), encoded by PVX_091380 or PVX_123490.
- Dihydroxyacetone phosphate + H+ + NADH ⇌ Glycerol 3-phosphate + NAD+ in the chloroplast. Glycerol-3-phosphate dehydrogenase (NAD) (EC 1.1.1.8, 1.1.1.94), encoded by PVX_091380 or PVX_123490.
- Sn-Glycero-3-phosphocholine + H2O → Choline + Glycerol 3-phosphate + H+ in the cytosol. Glycerophosphodiester phosphodiesterase (Glycerophosphocholine) (EC 3.1.4.46, 3.1.4.2), encoded by PVX_086115.
- ATP + Choline → ADP + Choline phosphate + H+ in the cytosol. Choline kinase (EC 2.7.1.32), encoded by PVX_086340.
- Choline phosphate + CTP + H+ → CDPcholine + Diphosphate in the cytosol. Choline phosphate cytididyltransferase (EC 2.7.7.15), encoded by PVX_122650.
- Sn-Glycero-3-phosphoethanolamine + H2O → Ethanolamine + Glycerol 3-phosphate + H+ in the cytosol. Glycerophosphodiester phosphodiesterase (Glycerophosphoethanolamine) (EC 3.1.4.46, 3.1.4.2), encoded by PVX_086115.
- ATP + Ethanolamine → ADP + Ethanolamine phosphate + H+ in the cytosol. Ethanolamine kinase (EC 2.7.1.82), encoded by PVX_091845.
- CTP + Ethanolamine phosphate + H+ → CDPethanolamine + Diphosphate in the cytosol. Phosphoethanolamine cytidyltransferase (EC 2.7.7.14), encoded by PVX_083280.
- Glycerophosphoglycerol + H2O → Glycerol 3-phosphate + Glycerol + H+ in the cytosol. Glycerophosphodiester phosphodiesterase (Glycerophosphoglycerol) (EC 3.1.4.46), encoded by PVX_086115.
- H+ + L-Serine → CO2 + Ethanolamine in the cytosol. Serine decarboxylase (EC 4.1.1), no gene assigned.